# rno-miR-503-5p

Organism: Rattus norvegicus
Source: miRTarBase
Content: experimentally tested microRNA to target interactions; genes are those of the organism named

Repressed targets with strong evidence (2):
- Runx2 (RUNX family transcription factor 2): Microarray, qRT-PCR, Western blot; PMID 27862699
- Smurf1 (SMAD specific E3 ubiquitin protein ligase 1): Luciferase reporter assay, Western blot; PMID 28341855
